Pathway figure: Different pathways involved in intestinal permeability
Paper: Main genetic factors associated with inflammatory bowel diseases and their consequences on intestinal permeability: involvement in gut inflammation. Arthur Mauduit, et al. J Gastroenterol. 2025 Aug 21;60(11). PMC12549428, F1
Candidate Homo sapiens genes, from OCR of the figure and alias matching: TJP1, CLDN2, MYLK, MYLK2, MYLK3

Caption: The different pathways involved in intestinal permeability. Intestinal permeability is divided into the paracellular route and the transcellular route. The paracellular route includes the “pore” pathway (mainly regulated by claudins, e.g. Claudin 2 and Claudin 15), the “leak” pathway (mainly regulated by Occludin, Zonula Occludens 1(ZO-1)) and Myosin Light Chain Kinase (MLCK) and the “unrestricted” pathway formed by the passage between damaged cells. Larger particles like microbes and proteins use the transcellular route
